Organism: Homo sapiens
Source: HGNC, functional category of intercellular communication

Members (33):
- ADGRA1, ADGRA2, ADGRA3, ADGRB1, ADGRB2, ADGRB3, ADGRD1, ADGRD2, ADGRE1, ADGRE2, ADGRE3, ADGRE4P, ADGRE5, ADGRF1, ADGRF2P, ADGRF3, ADGRF4, ADGRF5, ADGRG1, ADGRG2, ADGRG3, ADGRG4, ADGRG5, ADGRG6, ADGRG7, ADGRL1, ADGRL2, ADGRL3, ADGRL4, ADGRV1, CELSR1, CELSR2, CELSR3

Category: matrix adhesion